SynGO synapse annotation of Rab3b
Organism: Rattus norvegicus
Type: Gene Ontology causal activity model
Rationale: Rab3B was detected on synaptic vesicles using mass spectrometric analyses of highly purified synaptic vesicles and co-enrichment with SVs during subcellular fractionation. 8/2/2018 Pim - Based on the known lipid anchor of the protein, the "anchored component of ... membrane" term was chosen.. Experimental description: "SVs were purified from rat brain, as described in detail in previous publications."

Annotated activities:
1. activity of Rab3b [cell fractionation, immunodetection assay, mass spectrometry, qualitative western immunoblotting: PMID 17110340]
   occurs in: synaptic vesicle membrane (part of brain) [PMID 17110340]

Gene products: Rab3b